L-arginine biosynthesis in Bordetella avium (strain 197N)

Class: Amino-acid biosynthesis

Sub-pathway: L-arginine from L-ornithine and carbamoyl phosphate
Step 1 of 3: Ornithine carbamoyltransferase, gene argF (BAV2112), UniProt Q2KZD0, EC 2.1.3.3
  carbamoyl phosphate + L-ornithine = L-citrulline + phosphate + H(+) [RHEA:19513]
  Location: Cytoplasm
  Function: Reversibly catalyzes the transfer of the carbamoyl group from carbamoyl phosphate (CP) to the N(epsilon) atom of ornithine (ORN) to produce L-citrulline.
  Evidence for the pathway: by sequence model
Step 3 of 3: Argininosuccinate lyase, gene argH (BAV1635), UniProt Q2L1J6, EC 4.3.2.1
  2-(N(omega)-L-arginino)succinate = fumarate + L-arginine [RHEA:24020]
  Location: Cytoplasm
  Evidence for the pathway: by sequence model

Sub-pathway: N(2)-acetyl-L-ornithine from L-glutamate
Step 2 of 4: Acetylglutamate kinase, gene argB (BAV3167), UniProt Q2KU83, EC 2.7.2.8
  N-acetyl-L-glutamate + ATP = N-acetyl-L-glutamyl 5-phosphate + ADP [RHEA:14629]
  Location: Cytoplasm
  Function: Catalyzes the ATP-dependent phosphorylation of N-acetyl-L-glutamate.
  Evidence for the pathway: by sequence model
Step 3 of 4: N-acetyl-gamma-glutamyl-phosphate reductase, gene argC (BAV2968), UniProt Q2KV05, EC 1.2.1.38
  N-acetyl-L-glutamate 5-semialdehyde + phosphate + NADP(+) = N-acetyl-L-glutamyl 5-phosphate + NADPH + H(+) [RHEA:21588]
  Location: Cytoplasm
  Function: Catalyzes the NADPH-dependent reduction of N-acetyl-5-glutamyl phosphate to yield N-acetyl-L-glutamate 5-semialdehyde.
  Evidence for the pathway: by sequence model
